RORC (RAR-related orphan receptor C)
Signalling relations curated in SPIKE. Organism: Homo sapiens.

- Downstream: RORC activates (+) BMAL1 by transcription regulation [Liu 2008, PMID 18454201]